Organism: Bos taurus
Type: enzyme
General function: Cell cycle control, cell division, chromosome partitioning

Associated metabolites:
Calcium

Protein: Calcium binding and coiled-coil domain 2 (gene CALCOCO2, UniProt B1H0X0, BMDBP02733)